# 4-hydroxy-3-methoxy-5-polyprenylbenzoate decarboxylase
EC 4.1.1.130
Class: Lyases > Carbon-carbon lyases > Carboxy-lyases
Systematic name: 4-hydroxy-3-methoxy-5-all-trans-polyprenylbenzoate carboxy-lyase
Also called: COQ4

[Reaction]
  4-hydroxy-3-methoxy- 5-all-trans-polyprenylbenzoate = 2-methoxy-6-(all-trans-polyprenyl)phenol + CO2

[Reactions in KEGG]
  3-Hexaprenyl-4-hydroxy-5-methoxybenzoate <=> 2-Hexaprenyl-6-methoxyphenol + CO2 (R06866)
  3-Methoxy-4-hydroxy-5-polyprenylbenzoate <=> 2-Polyprenyl-6-methoxyphenol + CO2 (R08772)

[Substrates]
  4-hydroxy-3-methoxy- 5-all-trans-polyprenylbenzoate

[Products]
  2-methoxy-6-(all-trans-polyprenyl)phenol; CO2

[Pathways]
  Ubiquinone and other terpenoid-quinone biosynthesis (map00130)
  Metabolic pathways (map01100)
  Biosynthesis of secondary metabolites (map01110)

[Comment]
  Requires Zn2+. The enzyme, found in eukaryotes, is involved in the biosynthesis of ubiquinone. The number of isoprenoid subunits in the side chain varies in different species. The enzyme does not have any specificity concerning the length of the polyprenyl tail, and accepts tails of various lengths with similar efficiency.

[Orthologs]
  4-hydroxy-3-methoxy-5-polyprenylbenzoate decarboxylase (COQ4, K18586): human COQ4; budding yeast COQ4; Arabidopsis AT2G03690

[History]
  EC 4.1.1.130 created 2024

[References]
  Nicoll CR et al. In vitro construction of the COQ metabolon unveils the molecular determinants of coenzyme Q biosynthesis. Nat Catal 7:148-160 (2024) PMID:38425362
